EC 3.1.1.59: juvenile-hormone esterase (BRENDA) (part 2 of 3)

Kamita, S.G.; Hinton, A.C.; Wheelock, C.E.; Wogulis, M.D.; Wilson, D.K.; Wolf, N.M.; Stok, J.E.; Hock, B.; Hammock, B.D. Juvenile hormone (JH) esterase: why are you so JH specific? (2003), Insect Biochem. Mol. Biol., 33, 1261-1273.
Organisms: Heliothis virescens, Manduca sexta, Tenebrio molitor, Trichoplusia ni
Names used: JHE [Tenebrio molitor, Manduca sexta, Trichoplusia ni, Heliothis virescens]

Hinton, A.C.; Hammock, B.D. In vitro expression and biochemical characterization of juvenile hormone esterase from Manduca sexta (2003), Insect Biochem. Mol. Biol., 33, 317-329.
Organisms: Manduca sexta
Natural substrates and products: juvenile hormone + H2O -> ? (plays an important role in the regulation of metamorphosis in caterpillars, JHE is implicated in additional roles in development and reproduction)
Substrates and products: juvenile hormone + H2O -> ? (selective enzyme, hydrolyzes the methyl ester of juvenile hormone)
Activators (+): detergent (activates at lower concentrations); organic solvent (activates at lower concentrations)
Inhibitors (-): phosphoramidothiolate (JHE is highly sensitive to certain phosphoramidothiolates); trifluoroketone inhibitor (JHE is highly sensitive)
pI: 6 (isoelectric focusing)
Organic solvents: high tolerance of organic solvents, organic solvents activate at lower concentrations, JHE remains significantly active even at high concentrations
Cloning: full-length cDNA, expression in Hi5 cells from Trichoplusia ni
Purification: recombinant JHE, partial
Application: synthesis (the high tolerance of organic solvents may make JHE useful in future applications as a synthetic catalyst)
Names used: JHE

Hinton, A.C.; Hammock, B.D. Juvenile hormone esterase (JHE) from Tenebrio molitor: full-length cDNA sequence, in vitro expression, and characterization of the recombinant protein (2003), Insect Biochem. Mol. Biol., 33, 477-487.
Organisms: Tenebrio molitor
Protein: Q8WRD8
Natural substrates and products: juvenile hormone + H2O -> ? (selective enzyme, juvenile hormone metabolism, alters the activity of juvenile hormone, which regulates development and reproduction)
Substrates and products: alpha-naphthyl acetate + H2O -> alpha-naphthol + acetate; HEPTAT + H2O -> ? (synthetic juvenile hormone analog); juvenile hormone III + H2O -> ? (hydrolyzes the methyl ester of juvenile hormone, highest specificity for juvenile hormone III); juvenile hormone III + H2O -> juvenile hormone III acid + methanol; methyl 1-heptylthioacetothioate + H2O -> ? (HEPTAT); p-nitrophenyl acetate + H2O -> p-nitrophenol + acetate
Inhibitors (-): 1,1,1-trifluoro-3-(octane-1-sulfonyl)propan-2,2-diol (IC50: 0.0016 mM); 1,1,1-trifluoro-3-decylsulfanyl-propan-2-one (potent inhibitor, IC50: 3.6 nm); 1,1,1-trifluoro-3-octylsulfanyl-propan-2-one (potent inhibitor, IC50: 4.6 nm); Carbaryl (weak, IC50: above 0.1 mM); methamidophos (weak, IC50: above 1 mM); O-ethyl-S-phenyl-phosphoramidothiolate (IC50: 0.0084 mM); Phenylmethylsulfonylfluoride (mediocre inhibitor, IC50: 0.24 mM)
IC50: 0.0000036 mM for 1,1,1-trifluoro-3-decylsulfanyl-propan-2-one (potent inhibitor, IC50: 3.6 nm); 0.0000046 mM for 1,1,1-trifluoro-3-octylsulfanyl-propan-2-one (potent inhibitor, IC50: 4.6 nm); 0.0016 mM for 1,1,1-trifluoro-3-(octane-1-sulfonyl)propan-2,2-diol (IC50: 0.0016 mM); 0.0084 mM for O-ethyl-S-phenyl-phosphoramidothiolate (IC50: 0.0084 mM); 0.1 mM for Carbaryl (weak, IC50: above 0.1 mM); 0.24 mM for Phenylmethylsulfonylfluoride (mediocre inhibitor, IC50: 0.24 mM); 1 mM for methamidophos (weak, IC50: above 1 mM)
KM: 0.000315 mM for juvenile hormone III (recombinant JHE); 0.0191 mM for methyl 1-heptylthioacetothioate (recombinant JHE)
Specific activity: 0.9 µmol/min/mg (recombinant JHE, hydrolysis of alpha-naphthyl acetate); 1.1 µmol/min/mg (recombinant JHE, hydrolysis of juvenile hormone III); 5.3 µmol/min/mg (recombinant JHE, hydrolysis of p-nitrophenyl acetate); 15.1 µmol/min/mg (recombinant JHE, hydrolysis of HEPTAT)
Localisation: soluble (recombinant JHE)
Source tissue: fat body (of 0-48 hours old pupae); hemolymph (the cDNA contains an independent secretory signal peptide and is likely to represent a specific isoform that would be present in the hemolymph in vivo); pupa (0-48 hours old, fat bodies)
Subunits: monomer (1 * 66000, recombinant JHE, SDS-PAGE, 1 * 63600, recombinant JHE, sequence calculation)
Molecular weight: 63600 Da (1 * 66000, recombinant JHE, SDS-PAGE, 1 * 63600, recombinant JHE, sequence calculation); 66000 Da (1 * 66000, recombinant JHE, SDS-PAGE, 1 * 63600, recombinant JHE, sequence calculation)
pH range: 5 (the activity decreases significantly below pH 5); 5.2-10.8 (active at a wide range of pH, at least 80% of the maximum activity in the pH-range)
pI: 4.9 (recombinant JHE, isoelectric focusing, pH-gradient: pH 3-7); 5.3 (recombinant JHE, theoretical pI)
Cloning: from fat bodies of pupae, full-length cDNA, expression in Hi-5 cells from Trichoplusia ni, sequencing
Purification: recombinant JHE, partial, 2.5fold
Names used: JHE

Feng, Q.L.; Ladd, T.R.; Tomkins, B.L.; Sundaram, M.; Sohi, S.S.; Retnakaran, A.; Davey, K.G.; Palli, S.R. Spruce budworm (Choristoneura fumiferana) juvenile hormone esterase: hormonal regulation, developmental expression and cDNA cloning (1999), Mol. Cell. Endocrinol., 148, 95-108.
Organisms: Choristoneura fumiferana
Protein: spruce budworm
Natural substrates and products: hormonal regulation of enzyme
Substrates and products: juvenile hormone + H2O -> ? (juvenile hormone esterase activity)
Activators (+): enzyme is induced by juvenile hormone I
Localisation: localization of mRNA in the sixth instar larvae
Source tissue: CF-203 cell; developmental expression pattern
Cloning: expression in the baculovirus expression system
Names used: JHE

Wogulis, M.; Wheelock, C.E.; Kamita, S.G.; Hinton, A.C.; Whetstone, P.A.; Hammock, B.D.; Wilson, D.K. Structural studies of a potent insect maturation inhibitor bound to the juvenile hormone esterase of Manduca sexta (2006), Biochemistry, 45, 4045-4057.
Organisms: Manduca sexta
Protein: P19985, Q9GPG0
Natural substrates and products: juvenile hormone + H2O -> Juvenile hormone acid + methanol (key enzyme in the regulation of juvenile hormone level, degradation of juvenile hormone is required for proper insect development)
Inhibitors (-): 3-Octylthio-1,1,1-trifluoropropan-2-one (transition state analogue inhibitor; transition state analogue inhibitor, IC50 (wild type): 22 nM, IC50 (F259I mutant): 330 nM)
IC50: 0.000022 mM for 3-Octylthio-1,1,1-trifluoropropan-2-one (transition state analogue inhibitor, IC50 (wild type): 22 nM); 0.00033 mM for 3-Octylthio-1,1,1-trifluoropropan-2-one (IC50 (F259I mutant): 330 nM)
Variants: F259I (lower affinity for 3-octylthio-1,1,1-trifluoropropan-2-one)
Crystal structure: hanging drop method, 2.7 A crystal structure of the enzyme in complex with the transition state analogue inhibitor 3-octylthio-1,1,1-trifluoropropan-2-one covalently bound to the active site; in complex with 3-octylthio-1,1,1-trifluoropropan-2-one, hanging drop vapor diffusion method
Cloning: native and mutant enzyme expressed in High 5 cells
Purification: recombinant protein
Names used: MsJHE

Anspaugh, D.D.; Roe, R.M. Regulation of JH epoxide hydrolase versus JH esterase activity in the cabbage looper, Trichoplusia ni, by juvenile hormone and xenobiotics (2005), J. Insect Physiol., 51, 523-535.
Organisms: Trichoplusia ni
Protein: higher activity in adult virgin female than in adult virgin male, much lower activity in starved organism compared to a fed control
Natural substrates and products: juvenile hormone + H2O -> Juvenile hormone acid + methanol (key enzyme in the regulation of juvenile hormone level)
Activators (+): insects treated with different substances, methoprene, increases JH esterase by 2.5fold, juvenile hormone III increases JH esterase by 2.2 fold
Inhibitors (-): insects treated with different substances, trans-stilbene oxide do not alter JH esterase levels when topically applied, but oral administration reduces activity to 70%, cholesterol 5alpha,6alpha-epoxide reduces the JH esterase activity to 6080% of the control, 3-octylthio-1,1,1-trifluoropropan-2-one strongly reduces JH esterase activity
Source tissue: egg (highest activity); homogenates of all stages of development: egg, larva, pupa, and adult
Names used: JH esterase

Tan, A.; Tanaka, H.; Tamura, T.; Shiotsuki, T. Precocious metamorphosis in transgenic silkworms overexpressing juvenile hormone esterase (2005), Proc. Natl. Acad. Sci. USA, 102, 11751-11756.
Organisms: Bombyx mori
Protein: highest activity at day 6 of the embryonic stage
Natural substrates and products: juvenile hormone + H2O -> Juvenile hormone acid + methanol (key enzyme in the regulation of juvenile hormone level)
Source tissue: hemolymph
Cloning: expressed in the Bombyx mori nondiapause strain pnd-w1

Kamimura, M.; Takahashi, M.; Kikuchi, K.; Reza, A.M.; Kiuchi, M. Tissue-specific regulation of juvenile hormone esterase gene expression by 20-hydroxyecdysone and juvenile hormone in Bombyx mori (2007), Arch. Insect Biochem. Physiol., 65, 143-151.
Organisms: Bombyx mori
Protein: jhe (Q6RVD1)
Source tissue: larva (JHE mRNA is expressed in tissue-specific manners under the control of ecdysteroids and juvenile hormone)
Names used: JHE

Elayidam, U.G.; Muraleedharan, D. Juvenile hormone activity in Dysdercus cingulatus Fabr by juvenile hormone esterase inhibitor, OTFP (2007), Indian J. Exp. Biol., 45, 901-906.
Organisms: Dysdercus cingulatus
Natural substrates and products: the enzyme plays a profound role in metamorphosis and reproduction
Inhibitors (-): 1,1,1-trifluoro-3-(octylsulfanyl)propan-2-one

Crone, E.J.; Zera, A.J.; Anand, A.; Oakeshott, J.G.; Sutherland, T.D.; Russell, R.J.; Harshman, L.G.; Hoffmann, F.G.; Claudianos, C. Jhe in Gryllus assimilis: cloning, sequence-activity associations and phylogeny (2007), Insect Biochem. Mol. Biol., 37, 1359-1365.
Organisms: Gryllus assimilis
Protein: Jhe (A5HSI6)
Source tissue: fat body; midgut

Munyiri, F.N.; Ishikawa, Y. Molecular cloning and developmental expression of the gene encoding juvenile hormone esterase in the yellow-spotted longicorn beetle, Psacothea hilaris (2007), Insect Biochem. Mol. Biol., 37, 497-505.
Organisms: Psacothea hilaris
Protein: Q1HA48
Source tissue: fat body (expressed mainly in the fat body); larva (PhJHE transcript levels are low until day 3 of the 5th (final) larval instar, then steadily increase reaching a peak on day 13 (the prepupa stage). Sustained starvation of larvae after a period of feeding stimulates the expression of PhJHE mRNA while feeding the larvae with glucose downregulates its expression)
Names used: PhJHE

Crone, E.J.; Sutherland, T.D.; Campbell, P.M.; Coppin, C.W.; Russell, R.J.; Oakeshott, J.G. Only one esterase of Drosophila melanogaster is likely to degrade juvenile hormone in vivo (2007), Insect Biochem. Mol. Biol., 37, 540-549.
Organisms: Drosophila melanogaster
Protein: Jhe (A1ZA98)
Natural substrates and products: there is probably only one physiologically functional JHE in Drosophila melanogaster but multiple esterases with JH esterase activity
Substrates and products: juvenile hormone I + H2O -> juvenile hormone I acid + methanol; juvenile hormone III + H2O -> juvenile hormone III acid + methanol (10R-juvenile hormone III is the natural isomer); methyl farnesoate + H2O -> methanol + farnesoic acid; no activity with juvenile hormone II
Inhibitors (-): diisopropyl fluorophosphate (50% inhibition at 0.002 mM); hydroprene (50% inhibition at 8 mM); kinoprene (50% inhibition at 2 mM); methoprene (50% inhibition at 2 mM); octylthiotrifluoropropanone (50% inhibition below 1 nM)
KM: 1.3 mM for juvenile hormone III (10R isomer of juvenile hormone III); 1.5 mM for juvenile hormone III (racemic juvenile hormone III); 2.4 mM for juvenile hormone III (10S isomer of juvenile hormone III); 3.7 mM for methyl farnesoate; 4.2 mM for juvenile hormone I
kcat: 0.8 s-1 for juvenile hormone III (10S isomer of juvenile hormone III); 1 s-1 for juvenile hormone III (racemic juvenile hormone III); 1.1 s-1 for juvenile hormone III (10R isomer of juvenile hormone III); 1.6 s-1 for juvenile hormone I; 3 s-1 for methyl farnesoate

Bai, H.; Ramaseshadri, P.; Palli, S.R. Identification and characterization of juvenile hormone esterase gene from the yellow fever mosquito, Aedes aegypti (2007), Insect Biochem. Mol. Biol., 37, 829-837.
Organisms: Aedes aegypti
Protein: Q17AV1
Natural substrates and products: methyl (2E,6E)-(10R,11S)-10,11-epoxy-3,7,11-trimethyltrideca-2,6-dienoate + H2O -> (2E,6E)-(10R,11S)-10,11-epoxy-3,7,11-trimethyltrideca-2,6-dienoate + methanol (juvenile hormone esterase plays an important role in regulating juvenile hormone titers)
Source tissue: larva (EAT43357 is detected during the late final instar larval stage. mRNA of EAT43357 is detected in both fat body and midgut tissues)
Cloning: EAT43357 cDNA is expressed in a baculovirus system. Proteins isolated from Sf9 cells infected with recombinant baculovirus expressing EAT43357 gene exhibit JHE activity
Names used: EAT43357

Khalil, S.M.; Anspaugh, D.D.; Michael Roe, R. Role of juvenile hormone esterase and epoxide hydrolase in reproduction of the cotton bollworm, Helicoverpa zea (2006), J. Insect Physiol., 52, 669-678.
Organisms: Helicoverpa zea
Source tissue: hemolymph the highest levels of activity in day 2 virgin and mated females is found in ovaries followed by the carcass and then hemolymph; ovary the highest levels of activity in day 2 virgin and mated females is found in ovaries followed by the carcass and then hemolymph. For ovary the activity is highest in virgin compared to mated females; trunk the highest levels of activity in day 2 virgin and mated females is found in ovaries followed by the carcass and then hemolymph; whole body homogenates of virgin and mated females from day 0 to day 8 post-emergence. Maximal activity for virgin females occurrs on day 2, which is approximately twice that of mated females on the same day. By day 4 activity declines significantly in virgin and mated females and is the same through day 7
Names used: JH III esterase

Schafellner, C.; Marktl, R.C.; Schopf, A. Inhibition of juvenile hormone esterase activity in Lymantria dispar (Lepidoptera, Lymantriidae) larvae parasitized by Glyptapanteles liparidis (Hymenoptera, Braconidae) (2007), J. Insect Physiol., 53, 858-868.
Organisms: Lymantria dispar
Protein: Q7M4I4
Source tissue: fat body (parasitism strongly suppresses host JHE activity in both hemolymph and fat body irrespective of whether the host is parasitized early (premolt-third instar) or late (mid-fourth instar)); hemolymph (parasitism strongly suppresses host JHE activity in both hemolymph and fat body irrespective of whether the host is parasitized early (premolt-third instar) or late (mid-fourth instar)); larva (larva parasitized by Glyptapanteles liparidis. Parasitism strongly suppresses host JHE activity in both hemolymph and fat body irrespective of whether the host is parasitized early (premolt-third instar) or late (mid-fourth instar). Down-regulation of JHE activity is primarily due to the injection of PDV/venom at the time of oviposition, with only very small additive effects of teratocytes and wasp larvae under certain experimental conditions)

Mackert, A.; do Nascimento, A.M.; Bitondi, M.M.; Hartfelder, K.; Simoes, Z.L. Identification of a juvenile hormone esterase-like gene in the honey bee, Apis mellifera L.--expression analysis and functional assays (2008), Comp. Biochem. Physiol. B, 150, 33-44.
Organisms: Apis mellifera
Protein: Jhe (Q76LA5) (honey bee, africanized)
Natural substrates and products: clearance of juvenile hormone during larval-pupal metamorphosis; deficiency in Amjhe-like results in 6fold increase in juvenile hormone titer (adult, 4 day-old worker bee)
Source tissue: larva (maximum expression at end of larval feeding stage (F3) (qRT-PCR), high expression in fifth larval instar, at switch from feeding to early spinning-stage (S1) (lowest juvenile hormone titer), expression triggered by juvenile hormone (JH III) titer and suppressed by ecdysteroid (qRT-PCR), counterbalancing effect); pupa (low expression in prepupa and during pupal stage (qRT-PCR)); whole body (nurse bee (5-10 day-old), highest level among worker bees (qRT-PCR), prevents switch to foraging (around day 15))
Molecular weight: 64000 Da (theoretical, 567 amino acid polypeptide)
pI: 6.13 (theoretical)
Names used: Amjhe-like (contains main functional motifs of insect JHEs); juvenile hormone esterase-like

Liu, Z.; Li, X.; Prasifka, J.R.; Jurenka, R.; Bonning, B.C. Overexpression of Drosophila juvenile hormone esterase binding protein results in anti-JH effects and reduced pheromone abundance (2008), Gen. Comp. Endocrinol., 156, 164-172.
Organisms: Drosophila melanogaster
Protein: strains EP835 (reduced expression of DmP29), EP840, and Oregon R (control)
Inhibitors (-): JHE binding protein (DmP29, induces anti-juvenile hormone effects)
Specific activity: lower JHE-activity in pupae and prepupae of flies with impaired expression of JHE binding protein (DmP29) compared to control flies
Localisation: transport mediated by JHE binding protein (DmP29)
Source tissue: prepupa; pupa (11 hours after puparation)
Names used: JH esterase; JHE; Juvenile hormone esterase

Kamita, S.G.; Wogulis, M.D.; Law, C.S.; Morisseau, C.; Tanaka, H.; Huang, H.; Wilson, D.K.; Hammock, B.D. Function of phenylalanine 259 and threonine 314 within the substrate binding pocket of the juvenile hormone esterase of Manduca sexta (2010), Biochemistry, 49, 3733-3742.
Organisms: Manduca sexta
Protein: Q9GPG0
Substrates and products: alpha-naphthyl acetate + H2O -> alpha-naphthol + acetate; juvenile hormone II + H2O -> juvenile hormone II acid + methanol; juvenile hormone III + H2O -> juvenile hormone III acid + methanol (juvenile hormone III fits very tightly within the substrate binding pocket of JHE. This tight fit places two noncatalytic amino acid residues, Phe-259 and Thr-314, within the appropriate distance and geometry to potentially interact with the R,beta-unsaturated ester and epoxide, respectively, of juvenile hormone III. Neither nucleophilic attack of the resonance-stabilized ester by the catalytic serine nor the availability of a water molecule for attack of the acyl-enzyme intermediate appears to be a rate-determining step in the hydrolysis. Release of the juvenile hormone III acid metabolite from the substrate binding pocket limits the catalytic cycle. Chemical bond strength does not necessarily correlate with how reactive the bond will be to metabolism); juvenile hormone III diol + H2O -> ? (although hydrogen bonding appears not to occur between juvenile hormone III diol and Thr-314, the hydroxyls of the diol (at C10 and C11) are within hydrogen bonding distance of the main chain carbonyl oxygen atoms of Phe-259 and Phe-311); saturated juvenile hormone III + H2O -> saturated juvenile hormone III acid + methanol (alpha,beta-saturated methyl ester)
KM: 0.00003 mM for juvenile hormone III (wild-type, at 30°C in 50 mM sodium phosphate buffer, pH 7.4, containing 1 mg/mL of bovine serum albumin); 0.000046 mM for saturated juvenile hormone III (wild-type, at 30°C in 50 mM sodium phosphate buffer, pH 7.4, containing 1 mg/mL of bovine serum albumin); 0.000086 mM for juvenile hormone III (mutant T314V, at 30°C in 50 mM sodium phosphate buffer, pH 7.4, containing 1 mg/mL of bovine serum albumin); 0.000101 mM for juvenile hormone III (mutant F259I, at 30°C in 50 mM sodium phosphate buffer, pH 7.4, containing 1 mg/mL of bovine serum albumin); 0.000641 mM for saturated juvenile hormone III (mutant F259I, at 30°C in 50 mM sodium phosphate buffer, pH 7.4, containing 1 mg/mL of bovine serum albumin); 0.41 mM for Alpha-naphthyl acetate (wild-type, at 30°C in 50 mM sodium phosphate buffer, pH 7.4, containing 1 mg/mL of bovine serum albumin)
kcat: 0.7 s-1 for juvenile hormone III (wild-type, at 30°C in 50 mM sodium phosphate buffer, pH 7.4, containing 1 mg/mL of bovine serum albumin); 0.7 s-1 for saturated juvenile hormone III (wild-type, at 30°C in 50 mM sodium phosphate buffer, pH 7.4, containing 1 mg/mL of bovine serum albumin); 3.1 s-1 for saturated juvenile hormone III (mutant F259I, at 30°C in 50 mM sodium phosphate buffer, pH 7.4, containing 1 mg/mL of bovine serum albumin); 4 s-1 for juvenile hormone III (mutant F259I, at 30°C in 50 mM sodium phosphate buffer, pH 7.4, containing 1 mg/mL of bovine serum albumin); 4.5 s-1 for juvenile hormone III (mutant T314V, at 30°C in 50 mM sodium phosphate buffer, pH 7.4, containing 1 mg/mL of bovine serum albumin); 22 s-1 for Alpha-naphthyl acetate (wild-type, at 30°C in 50 mM sodium phosphate buffer, pH 7.4, containing 1 mg/mL of bovine serum albumin)
kcat/KM: 53.65 mM-1 s-1 for Alpha-naphthyl acetate (wild-type, at 30°C in 50 mM sodium phosphate buffer, pH 7.4, containing 1 mg/mL of bovine serum albumin); 4800 mM-1 s-1 for saturated juvenile hormone III (mutant F259I, at 30°C in 50 mM sodium phosphate buffer, pH 7.4, containing 1 mg/mL of bovine serum albumin); 14000 mM-1 s-1 for saturated juvenile hormone III (wild-type, at 30°C in 50 mM sodium phosphate buffer, pH 7.4, containing 1 mg/mL of bovine serum albumin); 22000 mM-1 s-1 for juvenile hormone III (wild-type, at 30°C in 50 mM sodium phosphate buffer, pH 7.4, containing 1 mg/mL of bovine serum albumin); 40000 mM-1 s-1 for juvenile hormone III (mutant F259I, at 30°C in 50 mM sodium phosphate buffer, pH 7.4, containing 1 mg/mL of bovine serum albumin); 53000 mM-1 s-1 for juvenile hormone III (mutant T314V, at 30°C in 50 mM sodium phosphate buffer, pH 7.4, containing 1 mg/mL of bovine serum albumin)
Specific activity: 500000 µmol/min/mg (purified wild-type, at 30°C in 50 mM sodium phosphate buffer, pH 7.4, containing 0.0005 mM juvenile hormone III and 1 mg/mL of bovine serum albumin); 1050000 µmol/min/mg (purified wild-type, at 30°C in 50 mM sodium phosphate buffer, pH 7.4, containing 0.0005 mM juvenile hormone III diol and 1 mg/mL of bovine serum albumin); 2370000 µmol/min/mg (purified mutant F259I, at 30°C in 50 mM sodium phosphate buffer, pH 7.4, containing 0.0005 mM juvenile hormone III and 1 mg/mL of bovine serum albumin); 4200000 µmol/min/mg (purified mutant T314V, at 30°C in 50 mM sodium phosphate buffer, pH 7.4, containing 0.0005 mM juvenile hormone III and 1 mg/mL of bovine serum albumin); 4880000 µmol/min/mg (purified mutant T314V, at 30°C in 50 mM sodium phosphate buffer, pH 7.4, containing 0.0005 mM juvenile hormone III diol and 1 mg/mL of bovine serum albumin)
Variants: F259I (the overall structure of the substrate binding pocket is similar to that of wild-type JHE. Shows a 5.7fold higher kcat for juvenile hormone III as the wild-type. KM of mutant F259I for juvenile hormone III is 3.4fold higher than that of the wild-type. With the saturated form of juvenile hormone III as a substrate, mutant F259I shows a 4.4fold higher kcat and 14fold higher Km in comparison to the wild-type); T314V (no major changes in the overall structure of the substrate binding pocket. The KM of mutant T314V for juvenile hormone III is 2.9fold higher than that of JHE, whereas kcat is 6.4fold higher. Specific activity of mutant T314V for juvenile hormone III diol is not statistically different than that of wild-type for juvenile hormone III)
Cloning: recombinant baculovirus AcMsJHE-F259I expressing mutant F259I, recombinant baculovirus AcMsJHE-T314V or recombinant baculovirus pAcUW21-T314V expressing mutant T314V. AcMsJHE-T314V generated by transfection of Sf-21 cells with pAcUW21-T314V and linearized BacPAK6 baculovirus DNA. Wild-type JHE, mutants F259I and T314V produced in insect High Five cells cultured in ESF 921 medium that are inoculated with AcMsJHE7, AcMsJHE-F259I, or AcMsJHE-T314V, respectively
Purification: expressed wild-type and mutant proteins purified by anion-exchange chromatography. Purification efficiencies of wild-type JHE, mutant F259I, and mutant T314V are 77%, 32%, and 51%, respectively and are purified 4-, 4.4-, and 4.5fold, respectively
Names used: JHE; Juvenile hormone esterase

Elayidam, U.G.; Muraleedharen, D. Identification and partial characterization of juvenile hormone esterase from cotton pest Dysdercus cingulatus (2008), Indian J. Biochem. Biophys., 45, 121-125.
Organisms: Dysdercus cingulatus
Substrates and products: 1-naphthyl acetate + H2O -> 1-naphthol + acetate
Source tissue: fat body; hemolymph; nymph (JHE is prominent only on the final day of 5th instar nymph)
Molecular weight: 50000 Da (native PAGE); 66000 Da (native PAGE)
Names used: JHE; Juvenile hormone esterase

Wheeler, M.; Tarver, M.; Coy, M.; Scharf, M. Characterization of four esterase genes and esterase activity from the gut of the termite Reticulitermes flavipes (2010), Arch. Insect Biochem. Physiol., 73, 30-48.
Organisms: Reticulitermes flavipes
Protein: Est1 (D8UUL2) (gene RfEst1)
Substrates and products: the enzyme is also active on alpha-naphthyl propionate, alpha-naphthyl butyrate, and 2-carbon substrate alpha-naphthyl acetate
Source tissue: foregut; hindgut; midgut (high expression level of gene RfEst1); Est1 expression analysis in different gut sections, overview; salivary gland
pH optimum: 7 (assay at)
Temperature optimum: 30 °C (assay at)
Cloning: gene RfEst1, cloning from gut cDNA library, DNA and amino acid sequence determination and analysis, sequence comparisons, expression analysis
Names used: JH esterase

Tsubota, T.; Shimomura, M.; Ogura, T.; Seino, A.; Nakakura, T.; Mita, K.; Shinoda, T.; Shiotsuki, T. Molecular characterization and functional analysis of novel carboxyl/cholinesterases with GQSAG motif in the silkworm Bombyx mori (2010), Insect Biochem. Mol. Biol., 40, 100-112.
Organisms: Bombyx mori
Protein: Bmcce-5as1 (D2KWC2) (gene Bmjhe; Bmcce-5as1 (D2KWC2): gene Bmcce-5)
Natural substrates and products: juvenile hormone III + H2O -> ? (BmJHE is a juvenile hormone-selective esterase. Of the CCEs containing a GQSAG motif only BmJHE can function as a JH-specific degradation enzyme in the silkworm)
Substrates and products: juvenile hormone III + H2O -> ?; juvenile hormone III + H2O -> ? (BmCCE-5 has the ability to degrade juvenile hormone, however, the protein might not function as a JH-specific esterase in vivo as it has a high Km value for juvenile hormone); methyl heptylthioacetothioate + H2O -> ? (a synthetic substrate); the enzymes encoded by genes Bmcce-1-4 are not active on juvenile hormone
KM: 0.0025 mM for juvenile hormone III (pH 7.4, 22°C, recombinant BmCCE-5); 0.0028 mM for juvenile hormone III (pH 7.4, 22°C, recombinant BmJHE)
kcat: 0.013-0.018 s-1 for juvenile hormone III (pH 7.4, 22°C, recombinant BmCCE-5); 1 s-1 for juvenile hormone III (pH 7.4, 22°C, recombinant BmJHE)
Function: physiological function (Bmcce-5 is strongly expressed in Malpighian tubules and the gut, it might function in digestion or xenobiotic metabolism); physiological function (BmJHE, a juvenile hormone-selective esterase, JHE, is important for juvenile hormone titer regulation in the silkworm Bombyx mori)
Source tissue: gut (strong expression of Bmcce-5); malpighian tubule (strong expression of Bmcce-5); developmental expression patterns of gene Bmcce-5 by real-time quantitative PCR analysis, the expression pattern varies among developmental stages and organs
pH optimum: 7.4 (assay at)
Temperature optimum: 22 °C (assay at)
Cloning: gene Bmcce-5, DNA and amino acid sequence determination and analysis, intron-exon structures, sequence comparisons and phylogenetic analysis, recombinant expression of BmCCE-5 as C-terminal V5-His6-tagged protein in Spodoptera frugiperda Sf9 cells using the baculovirus system; gene Bmjhe, DNA and amino acid sequence determination and analysis, intron-exon structures, sequence comparisons and phylogenetic analysis of JHE, recombinant expression of BmJHE as C-terminal V5-His6-tagged protein in Spodoptera frugiperda Sf9 cells using the baculovirus system
Names used: BmCCE-5; JH-specific esterase; JHE; juvenile hormone-selective esterase

Tsubota, T.; Minakuchi, C.; Nakakura, T.; Shinoda, T.; Shiotsuki, T. Molecular characterization of a gene encoding juvenile hormone esterase in the red flour beetle, Tribolium castaneum (2010), Insect Mol. Biol., 19, 527-535.
Organisms: Tribolium castaneum
Protein: Tcjhe (D7US45) (genes Tcjhe-a, Tcjhe-b, Tcjhe-c, Tcjhe-d, and Tcjhe-e; genes Tcjhe-a, Tcjhe-b, Tcjhe-c, Tcjhe-d, and Tcjhe-e, encoding isozymes that vary only in the 5'-UTR sequences)
Natural substrates and products: juvenile hormone III + H2O -> ? (degradation)
Substrates and products: juvenile hormone III + H2O -> ?; methyl heptylthioacetothioate + H2O -> ? (the recombinant JHE has a strong ability to degrade methyl hepthylthioacetothioate, HEPTAT, as a synthetic substrate)
KM: 0.000657 mM for juvenile hormone III (pH and temperature not specified in the publication)
kcat: 0.164 s-1 for juvenile hormone III (pH and temperature not specified in the publication)
Function: physiological function (JHEs are required for the degradation of juvenile hormones in insects)
Source tissue: expression of Tcjhe during development
Cloning: genes Tcjhe-a, Tcjhe-b, Tcjhe-c, Tcjhe-d, and Tcjhe-e, encoding isozymes that vary only in the 5'-UTR sequences, DNA and amino acid sequence determination and analysis, intron-exon structure, phylogenetic analysis, overview, recombinant expression of JHE as C-terminal V5-His6-tagged protein in Spodoptera frugiperda Sf9 cells using the baculovirus system
Names used: JHE; Juvenile hormone esterase

Mackert, A.; Hartfelder, K.; Bitondi, M.M.; Simoes, Z.L. The juvenile hormone (JH) epoxide hydrolase gene in the honey bee (Apis mellifera) genome encodes a protein which has negligible participation in JH degradation (2010), J. Insect Physiol., 56, 1139-1146.
Organisms: Apis mellifera
Natural substrates and products: juvenile hormone III + H2O -> juvenile hormone III acid + methanol (JH esterase hydrolyzes the methyl ester to produce juvenile hormone acid)
Substrates and products: juvenile hormone III + H2O -> juvenile hormone III acid + methanol
Inhibitors (-): 3-octylthio-1,1,1-trifluoro-2-propanone (specific inhibitor, 95-100% inhibition at 2 mM in hemolymph and fat body)
Function: physiological function (JHE is the enzyme primarily performing juvenile hormone degradation in Apis mellifera, while the JH epoxide hydrolase, EC 3.3.2.9, plays a negligible role)
Source tissue: fat body; hemolymph
pH optimum: 7.4 (assay at)
Temperature optimum: 30 °C (assay at)
Names used: JH esterase; JHE

Karlhofer, J.; Schafellner, C.; Hoch, G. Reduced activity of juvenile hormone esterase in microsporidia-infected Lymantria dispar larvae (2012), J. Invertebr. Pathol., 110, 126-128.
Organisms: Lymantria dispar
Protein: Q7M4I4
Natural substrates and products: juvenile hormone + H2O -> ?
Inhibitors (-): activity of the juvenile hormone degrading enzyme JH-esterase is significantly lower in the hemolymph of larvae infected with the microsporidium Vairimorpha disparis than in hemolymph of uninfected larvae, the difference becomes larger during development. The disturbance of juvenile hormone metabolism is rather due to generally impaired fat body functions than an active manipulation of the host by the pathogen, overview
Source tissue: fat body; hemolymph; larva
pH optimum: 7.4 (assay at)
Temperature optimum: 30 °C (assay at)
Names used: JH-esterase

Kontogiannatos, D.; Swevers, L.; Maenaka, K.; Park, E.Y.; Iatrou, K.; Kourti, A. Functional characterization of a juvenile hormone esterase related gene in the moth Sesamia nonagrioides through RNA interference (2013), PLoS ONE, 8, e73834.
Organisms: Sesamia nonagrioides
Protein: JHER (A8VJM0)
Natural substrates and products: juvenile hormone + H2O -> ?
Function: malfunction (silencing of the enzyme affects expression of the other developmental genes without a specific phenotype, e.g. mRNA accumulation of heat shock protein 70, SnHsp70, is increased while the heat shock cognate 70, SnHsc70, and ecdysone receptor, SnEcR, mRNA accumulation is decreased); physiological function (the enzyme plays a critical role in regulating larval to adult transition in insects and other arthropods. It is following the ecdysteroid titer of Sesamia nonagrioides in contrast to other conventional JHE genes of several insects. The enzyme is implicated in larval-larval molt of Sesamia nonagrioides larvae. The enzyme is implicated in the ecdysteroid instead of the juvenile hormone signalling by interfering with the molting process)
Expression: up-regulated (the enzyme is rhythmically up-regulated close to each molt during the corn stalk borer's larval development)
Source tissue: hemolymph; larva (the enzyme is rhythmically up-regulated close to each molt during the Sesamia nonagrioides larval development)
Variants: silencing of the enzyme by RNA interference, i.e. baculovirus-mediated RNAi, no specific phenotype, overview
Cloning: cloning of an ecdysteroid sensitiv and juvenile hormone non-susceptible juvenile hormone esterase related gene, expression in Escherichia coli strain HT115 (DE3)
Names used: JHE; Juvenile hormone esterase